Aflatoxin B1 aldehyde reductase member 2 (gene AKR7A2, UniProt O43488, HMDBP03221, locus 1p36.13); also called AFB1 aldehyde reductase 1, AFB1-AR 1, Aldoketoreductase 7, SSA reductase, Succinic semialdehyde reductase

Organism: Homo sapiens
Type: enzyme
EC: 1.1.1.n11
Location: Cytoplasm; Golgi apparatus
General function: Energy production and conversion
Specific function: Catalyzes the NADPH-dependent reduction of succinic semialdehyde to gamma-hydroxybutyrate. May have an important role in producing the neuromodulator gamma-hydroxybutyrate (GHB). Has broad substrate specificity. Has NADPH-dependent aldehyde reductase activity towards 2-carboxybenzaldehyde, 2-nitrobenzaldehyde and pyridine-2-aldehyde (in vitro). Can reduce 1,2-naphthoquinone and 9,10-phenanthrenequinone (in vitro). Can reduce the dialdehyde protein-binding form of aflatoxin B1 (AFB1) to the non-binding AFB1 dialcohol. May be involved in protection of liver against the toxic and carcinogenic effects of AFB1, a potent hepatocarcinogen.
Domains: Aldo_ket_red (PF00248)

Pathways:
Metabolism of xenobiotics by cytochrome P450 (map00980)

Associated metabolites:
Aflatoxin B1; Aflatoxin B1 dialcohol; 4-Hydroxybutyric acid; NADP; Succinic acid semialdehyde; NADPH; 1,2-Naphthoquinone; Dialdehyde; 9,10-Phenanthrenequinone

Gene Ontology:
Biological process: cellular aldehyde metabolic process; daunorubicin metabolic process; doxorubicin metabolic process; carbohydrate metabolic process
Cellular component: Golgi apparatus
Function: oxidoreductase activity; catalytic activity
Molecular function: alditol:NADP+ 1-oxidoreductase activity; electron carrier activity; phenanthrene-9,10-epoxide hydrolase activity
Process: oxidation reduction; metabolic process

References:
PMID 15489334, PMID 16710414, PMID 19690332, PMID 10510318, PMID 9576847, PMID 9823300, PMID 12071861, PMID 17591773, PMID 18752886